A KEGG ortholog group

Diseases:
- Myofibrillar myopathies (H00595)

Functional classification:
- KEGG Orthology (KO) > Brite Hierarchies > Protein families: metabolism > Peptidases and inhibitors
- Peptidases and inhibitors > Cysteine peptidases > Family C110

The ortholog described above: kyphoscoliosis peptidase
KEGG ortholog K24456
Symbol: KY
EC: 3.4.-.-

Genes in model organisms:
- Homo sapiens (human): KY
- Mus musculus (house mouse): Ky
- Drosophila melanogaster (fruit fly): Hil
- Caenorhabditis elegans (nematode): ltd-1
- Rattus norvegicus (rat): Ky
- Danio rerio (zebrafish): ky

References:
- Beatham J et al. Filamin C interacts with the muscular dystrophy KY protein and is abnormally distributed in mouse KY deficient muscle fibres. Hum Mol Genet 13:2863-74 (2004) PMID:15385448
